diphenolic acid
Chrysemys picta, Comparative Toxicogenomics Database, MeSH C000622346

Interactions in context:
- diphenolic acid binds to and results in increased activity of ESR1 protein (PMID 33049310)
